Purine metabolism (salvage)

Organism: Theileria annulata Ankara
Source: Library of Apicomplexan Metabolic Pathways (LAMP)

The purine nucleotides are not only required as components of nucleic acids, but also as cofactors of metabolic processes and as a source of energy (ATP). Apicomplexa cannot synthesise purine rings de novo and salvage them from host. The putative transporters involved in the uptake of purine bases and nucleosides from parasitophorous vacuole are present in apicomplexans including Toxoplasma gondii, Plasmodium falciparum and Cryptosporidium parvum.
Piroplasma species possess limited set of enzymes involved in the salvage and inter-conversions of purines. The main purine salvaged by Babesia species is adenosine and the activities of some of the enzymes catalysing inter-conversions to AMP and GMP are detected in very early studies of Babesia divergens [1]. Matias et al also demonstrated the capability of synthesising adenosine and hypoxanthine into AMP and GMP in Babesia bovis [2] although the enzyme hypoxanthine-xanthine-guanine phosphoribosyltransferase (HXGPRT) is absent in the genomes of these species. The enzymes required for the conversion of adenosine to AMP and IMP such as adenosine deaminase and adenosine kinase are present in B. bovis genome, but missing in the gene models of Theileria parva and Theileria annulata. The enzymes catalysing the conversion of IMP to GMP and AMP are present in all Piroplasma species.
The toxicities of adenosine or deoxyadenosine analogues were tested in vitro against B. bovis. The comparison of the toxicity results to mammalian cell lines showed that many compounds relatively non-toxic towards mammalian cells are toxic towards Babesia. This shows the significant variation between transport, metabolism and incorporation into nucleic acids between Babesia and mammals [3]. This may also suggest the dependence of Babesia on adenosine alone as a source of purine rings and the potential of it as a drug target.
Nucleoside catabolism

Sources and fates of metabolites:
- substrate Adenosine, from Host
- product dATP/dGTP, used in DNA replication
- substrate ATP/GTP, from Transcription, Many metabolic pathways
- substrate Glutamine, from Host
- product Glutamate, used in Glutamate metabolism
- substrate Aspartate, from Glutamate metabolism
- product Fumarate, used in Tricarboxylic acid (TCA) cycle

Enzymes:
- IMP dehydrogenase; EC Number: 1.1.1.205; Gene id: TA03405
- Ribonucleotide di-P reductase; EC Number: 1.17.4.1; Gene id: TA05060
- Ribonucleotide di-P reductase; EC Number: 1.17.4.1; Gene id: TA06715
- Ribonucleotide di-P reductase; EC Number: 1.17.4.1; Gene id: TA09665
- GMP reductase; EC Number: 1.7.1.7; Gene id: TA21065
- TRX reductase; EC Number: 1.8.1.9; Gene id: TA04645
- Purine nucleoside phosphorylase; EC Number: 2.4.2.1; Gene id: TA13165
- Purine nucleoside phosphorylase; EC Number: 2.4.2.1; Gene id: TA13170
- Purine nucleoside phosphorylase; EC Number: 2.4.2.1; Gene id: TA13175
- Adenosine kinase; EC Number: 2.7.1.20; Gene id: Missing in annotation
- Adenylate kinase; EC Number: 2.7.4.3; Gene id: TA03055
- Adenylate kinase; EC Number: 2.7.4.3; Gene id: TA11865
- Nucleoside diphosphate kinase; EC Number: 2.7.4.6; Gene id: TA13095
- Guanylate kinase; EC Number: 2.7.4.8; Gene id: TA13945
- 3',5'-cyclic-nucleotide phosphodiesterase; EC Number: 3.1.4.17; Gene id: TA02890
- Adenosine deaminase; EC Number: 3.5.4.4; Gene id: Missing in annotation
- Inorganic diphosphatase; EC Number: 3.6.1.1; Gene id: TA13735
- Ecto-nucleoside triphosphate diphosphohydrolase; EC Number: 3.6.1.15; Gene id: TA05355
- Ecto-nucleoside triphosphate diphosphohydrolase; EC Number: 3.6.1.15; Gene id: TA18135
- Nucleoside-triphosphate pyrophosphatase; EC Number: 3.6.1.19; Gene id: TA17785
- Adenylosuccinate lyase; EC Number: 4.3.2.2; Gene id: TA18170
- Adenylate cyclase; EC Number: 4.6.1.1; Gene id: TA03520
- Guanylate cyclase; EC Number: 4.6.1.2; Gene id: TA15475
- Adenylosuccinate synthase; EC Number: 6.3.4.4; Gene id: TA17235
- GMP synthase; EC Number: 6.3.5.2; Gene id: TA06065
